Organism: Saccharomyces cerevisiae
Source: iPTMnet
Note: the organism is that of the substrates

Substrates (phosphorylation sites) (1):
- YPI1 (type 1 protein phosphatase-activating protein YPI1): S131 (PhosphoGRID); S133 (PhosphoGRID); PMID 17287358, 17330950, 17563356, 18407956, 19779198, 19795423, 19823750, 20489023, 20702584, 21126336, 21177495, 15665377

Enzyme: PSK1
